Organism: Homo sapiens

Ligands in cell-cell communication lists:
- NODAL (Nodal homolog): listed by CellPhoneDB (via LIANA), CellPhoneDB v5, LIANA consensus; Signaling by NODAL; ligand-receptor; PMID 22710174

Receptor: ACVR1B+ACVR2B+TDGF1